Pathway figure: Biological substantiation of antipsychotic-associated pneumonia: Systematic literature review and computational analyses
Paper: Biological substantiation of antipsychotic-associated pneumonia: Systematic literature review and computational analyses. Janet Sultana, et al. PLoS One. 2017;12(10):e0187034. PMC5659779, F4

Caption: PTAFR is shown in black, associated nodes from are represented in blue, primary interactors of TBXA2R are shown in red and secondary interactors are shown in grey.The nodes are linked through physical interactions (red edges) and pathway interactions (blue edges). The data was obtained from geneMania software. Abbreviations- ADORA1: Adenosine A1 Receptor;ADRB1:Adrenoceptor Beta 1; CCK: Cholecystokinin; CDC42:Cell Division Cycle 42; CNR2:Cannabinoid Receptor 2;ENG:Endoglin;GHR:Growth Hormone Receptor; GLP1R: Glucagon Like Peptide 1 Receptor;GNAI3:G Protein Subunit Alpha I3;GNLY:Granulysin; HDAC5: Histone Deacetylase 5; IKBKB: Inhibitor Of Nuclear Factor Kappa B Kinase Subunit Beta; IL13RA1: Interleukin 13 Receptor Subunit Alpha 1; LYN:LYN Proto-Oncogene, Src Family Tyrosine Kinase; OXTR:Oxytocin Receptor;PTGDS: Prostaglandin D2 Synthase; PTAFR: platelet activating factor receptor;PTGER3: Prostaglandin E Receptor 3;RELN:Reelin; RGS16: Regulator Of G-Protein Signaling 16; SLC40A1: Solute Carrier Family 40 Member 1; TACR1: Tachykinin Receptor 1.
